Regulon: phoP regulon
Species: Escherichia coli K-12 MG1655
Database: CoryneRegNet 7
Regulator gene: b1130, DNA-binding transcriptional dual regulator PhoP

Activated targets (42):
Operon starting at b3517
  - gadW (b3515), DNA-binding transcriptional dual regulator GadW: site CGTATAGCTTATGTTTA, experimental (RegulonDB)
- hemL (b0154), glutamate-1-semialdehyde 2,1-aminomutase: site TAAATACTCGTCAAACA, experimental (RegulonDB)
- fadL (b2344), long-chain fatty acid outer membrane channel/bacteriophage T2 receptor: site TGCTGCTCCAGTTGTTAA, experimental (RegulonDB)
Operon starting at b0678
  - nagA (b0677), N-acetylglucosamine-6-phosphate deacetylase: site TACACCGCCCATAAACA, experimental (RegulonDB)
- pagP (b0622), Lipid A palmitoyltransferase: site TATTAAGGTTATGTTAA, experimental (RegulonDB)
Operon starting at b1012
  - rutE (b1008), putative malonic semialdehyde reductase: experimental (RegulonDB)
  - rutC (b1010), 3-aminoacrylate deaminase: experimental (RegulonDB)
  - rutA (b1012), pyrimidine monooxygenase RutA: site TAAACGGTCAAAACA, experimental (RegulonDB)
  - rutF (b1007), FMN reductase RutF: experimental (RegulonDB)
  - rutG (b1006), pyrimidine:H(+) symporter: experimental (RegulonDB)
  - rutB (b1011), ureidoacrylate amidohydrolase: experimental (RegulonDB)
  - rutD (b1009), putative aminoacrylate hydrolase RutD: experimental (RegulonDB)
Operon starting at b3432
  - glgC (b3430), glucose-1-phosphate adenylyltransferase: experimental (RegulonDB)
  - glgX (b3431), limit dextrin alpha-1,6-glucohydrolase: experimental (RegulonDB)
  - glgA (b3429), glycogen synthase: experimental (RegulonDB)
  - glgB (b3432), 1,4-alpha-glucan branching enzyme: site TTAACTCCCGGTAAATC, experimental (RegulonDB)
  - glgP (b3428), glycogen phosphorylase: experimental (RegulonDB)
- iraM (b1160), anti-adaptor protein IraM: site TCAATGGATGTTAAACA and CTTTGTGCCAATTTGC, experimental (RegulonDB)
Operon starting at b1608
  - rstB (b1609), sensor histidine kinase RstB: experimental (RegulonDB)
  - rstA (b1608), DNA-binding transcriptional regulator RstA: site TGTTTAGAAACGATTGA, experimental (RegulonDB)
Operon starting at b3035
  - ygiA (b3036): experimental (RegulonDB)
  - ygiC (b3038), peptide--spermidine ligase YgiC: experimental (RegulonDB)
  - tolC (b3035), outer membrane channel TolC: site CGTTTGACTGCCGTTTG, experimental (RegulonDB)
  - ygiB (b3037), DUF1190 domain-containing protein YgiB: experimental (RegulonDB)
- yrbL (b3207), protein kinase-like domain-containing protein YrbL: site TGTTTAGGTTTTGTTTA, experimental (RegulonDB)
Operon starting at b3510
  - hdeB (b3509), periplasmic acid stress chaperone HdeB: experimental (RegulonDB)
  - hdeA (b3510), periplasmic acid stress chaperone HdeA: site TCAACATGACATATACA, experimental (RegulonDB)
  - yhiD (b3508), inner membrane protein YhiD: experimental (RegulonDB)
Operon starting at b4702
  - mgtA (b4242), Mg(2(+)) importing P-type ATPase: experimental (RegulonDB)
  - mgtL (b4702), leader peptide MgtL: site TAAACCAACGATAAACC, experimental (RegulonDB)
- ybjG (b0841), undecaprenyl pyrophosphate phosphatase: site TAAATAAAACTTAAAGA, experimental (RegulonDB)
Operon starting at b3939
  - metL (b3940), fused aspartate kinase/homoserine dehydrogenase 2: experimental (RegulonDB)
  - metB (b3939), O-succinylhomoserine(thiol)-lyase/O-succinylhomoserine lyase: site CATTAACACAATGTTTA, experimental (RegulonDB)
- borD (b0557), prophage lipoprotein BorD: site TAAACAAACCCTAAACA, experimental (RegulonDB)
- malS (b3571), alpha-amylase: site ACTATGTCACGTGTTAA, experimental (RegulonDB)
- mgtS (b4599), small protein MgtS: site AATTCAGCCTTCGTTTA, experimental (RegulonDB)
- hdeD (b3511), acid-resistance membrane protein: site TGTATATGTCATGTTGA, experimental (RegulonDB)
- mgrB (b1826), PhoQ kinase inhibitor: site TAAACAGCGCCTAACTA, experimental (RegulonDB)
- cysB (b1275), DNA-binding transcriptional dual regulator CysB: site TAAGGCTATAAATGATATAGTGG, experimental (RegulonDB)
Operon starting at b4006
  - purH (b4006), bifunctional AICAR transformylase/IMP cyclohydrolase: site TGAACACGTAATTCATT, experimental (RegulonDB)
  - purD (b4005), phosphoribosylamine--glycine ligase: experimental (RegulonDB)
Operon starting at b0566
  - ompT (b0565), omptin family outer membrane protease OmpT: site TATTGCTCCACTGTTTA, experimental (RegulonDB)

Repressed targets (8):
Operon starting at b0463
  - acrB (b0462), multidrug efflux pump RND permease AcrB: experimental (RegulonDB)
  - acrA (b0463), multidrug efflux pump membrane fusion lipoprotein AcrA: site TCAAAAGTTAATAAACC, experimental (RegulonDB)
- ydeP (b1501), putative oxidoreductase YdeP: site TAAACAATAGATTAAATA, experimental (RegulonDB)
- argD (b3359), N-acetylornithine aminotransferase/N-succinyldiaminopimelate aminotransferase: site TAAACAAATGTGAAATT, experimental (RegulonDB)
- treR (b4241), DNA-binding transcriptional repressor TreR: site GGTTTATCGTTGGTTTA, experimental (RegulonDB)
- dcuD (b3227), putative transporter DcuD: site TGTTTTCAATCTGCCGTTTA, experimental (RegulonDB)
Operon starting at b1500
  - safA (b1500), two-component system connector SafA: site TGTTTATTTAGCGGATA and TTAAAAATCGTTAATCA, experimental (RegulonDB)
  - ydeO (b1499), DNA-binding transcriptional dual regulator YdeO: experimental (RegulonDB)

Targets with both effects (3):
- slyB (b1641), outer membrane lipoprotein SlyB: site TGTTTATAATTGGTTGA, experimental (RegulonDB)
Operon starting at b1130
  - phoQ (b1129), sensor histidine kinase PhoQ: experimental (RegulonDB)
  - phoP (b1130), DNA-binding transcriptional dual regulator PhoP: site TAAACATTAAATAAACC, experimental (RegulonDB)
